Therapeutic strategies targeting the colon cancer stem cell
Colon cancer stem cells: implications for prevention and therapy. Emina H. Huang, et al. Trends Mol Med. ;14(11):503-509. PMC2789402, F3

Therapeutic strategies targeting the colon cancer stem cell. Depicted in this figure are multiple approaches to destruction of the colon cancer stem cell. (a) Prevent homing of the cancer stem cells. There are some proponents of the possibility that cells external to the local environment migrate to sites of malignancy, or indeed are the genesis of malignancy. This strategy would prevent cells external to this microenvironment from establishing residence in the local milieu. (b) Target the cancer stem cell signaling pathway. Pathways unique to the colon cancer stem cell would be targets for novel agents. Combination therapy would then facilitate obliteration of these rare cells. (c) Accelerate differentiation. In this modality, medical therapies for enhancing differentiation would promote the destruction of colon cancer stem cells by conventional chemotherapy. (d) Target the cancer stem cell niche. New strategies invoke approaches aimed at the environment that supports the cancer stem cell, thus preventing further proliferation and spread of the malignancy.

Text mining of the figure suggests these Homo sapiens genes: IL6, IL1B, IL1A, HGF
